# Dubiusine
KEGG compound C12240

[Properties]
  Formula: C23H27NO8
  Exact mass: 445.1737
  Mol weight: 445.4624

[Cross-references]
  PubChem: 14385
  ChEBI: 31525
  NIKKAJI: J661.697F
